SynGO synapse annotation of Ube2m
GO-CAM causal activity model. Organism: Mus musculus.
Rationale: Figure 4: NEDD8-conjugating enzyme Ubc12 (UBE2M) is present in pre- and post-synaptic biochemical fractions from mouse hippocampi. Blotting all neddylated proteins showed many Ubc12 targets in pre- and post-synapse. Furthermore, authors show that neddylation (which directly involves Ubc12) takes place at the synapse.. Experimental description: Results, Figure 4 legend: "This panel shows an immunoblot of synaptosomal fractions from mouse hippocampi." antibody: Anti-Ubc12, rabbit, Lifespan BioSciences, #LS-B432
Gene products: Ube2m

Annotated activities:
1. activity of Ube2m [PMID 25581363]
   occurs in: postsynapse (part of hippocampal formation) [PMID 25581363]